A human signalling or metabolic network element (an asterisk marks a variant)

Definition
PINK1* // (HTRA2,TRAP1) // CYCS == APAF1 -> CASP9 -> CASP3

Steps
(1) PINK1* has lost its interaction with (HTRA2,TRAP1).
(2) (HTRA2,TRAP1) has lost its interaction with CYCS.
(3) CYCS forms a complex with APAF1.
(4) APAF1 activates CASP9.
(5) CASP9 activates CASP3.

Variants
  65018v1 (PINK1*)  PINK1 mutation

Genes
  PINK1; PTEN induced kinase 1 (GeneID 65018)
  HTRA2; HtrA serine peptidase 2 (GeneID 27429)
  TRAP1; TNF receptor associated protein 1 (GeneID 10131)
  CYCS; cytochrome c, somatic (GeneID 54205)
  APAF1; apoptotic peptidase activating factor 1 (GeneID 317)
  CASP9; caspase 9 (GeneID 842)
  CASP3; caspase 3 (GeneID 836)

The network described above: Mutation-inactivated PINK1 to intrinsic apoptotic pathway
KEGG network element N01048, Homo sapiens
Type: Variant

Network maps
  Parkinson disease (nt06463)
  Pathways of neurodegeneration (nt06466)

Pathways
  Parkinson disease (hsa05012)

Diseases
  Parkinson disease (H00057)

References
  Bueler H. Mitochondrial dynamics, cell death and the pathogenesis of Parkinson's disease. Apoptosis 15:1336-53 (2010) doi:10.1007/s10495-010-0465-0
  Pridgeon JW et al. PINK1 protects against oxidative stress by phosphorylating mitochondrial chaperone TRAP1. PLoS Biol 5:e172 (2007) doi:10.1371/journal.pbio.0050172
  de Castro IP et al. Mitochondrial quality control and neurological disease: an emerging connection. Expert Rev Mol Med 12:e12 (2010) doi:10.1017/S1462399410001456
  Franco-Iborra S et al. The Parkinson Disease Mitochondrial Hypothesis: Where Are We at? Neuroscientist 22:266-77 (2016) doi:10.1177/1073858415574600
  Bose A and Beal MF. Mitochondrial dysfunction in Parkinson's disease. J Neurochem 139 Suppl 1:216-231 (2016) doi:10.1111/jnc.13731
